Vernomenin
KEGG compound C09584

[Properties]
  Formula: C15H16O5
  Exact mass: 276.0998
  Mol weight: 276.28

[Classification]
  Phytochemical compounds > Terpenoids > Sesquiterpenoids (C15) > Others

[Cross-references]
  CAS: 20107-26-0
  PubChem: 11775
  KNApSAcK: C00003389
  NIKKAJI: J244.594H
